Curated chemical-gene interactions, Comparative Toxicogenomics Database (part 33 of 50)
Organism: Mus musculus

- STAT3 results in increased susceptibility to the compound (PMID 25429137)
- tizoxanide inhibits the reaction [the compound results in increased phosphorylation of STAT3 protein] (PMID 38663798)
- withaferin A inhibits the reaction [the compound results in increased phosphorylation of and results in increased activity of STAT3 protein] (PMID 21396905)
- chlorophyllin inhibits the reaction [the compound results in increased activity of STAT4 protein] (PMID 16275627)
- [Quercetin co-treated with the compound] results in decreased expression of STAT4 mRNA (PMID 38823456)
- Quercetin inhibits the reaction [the compound results in increased phosphorylation of STAT4 protein] (PMID 38823456)
- methyldithiocarbamate inhibits the reaction [the compound results in increased expression of STAT5A mRNA] (PMID 24056979)
- [Silicon Dioxide co-treated with the compound] results in decreased expression of STAT5A mRNA (PMID 22273745)
- Estradiol promotes the reaction [the compound results in increased expression of STFA3 mRNA] (PMID 16977382)
- [the compound co-treated with formononetin] results in increased phosphorylation of STK11 protein (PMID 37269934)
- Quercetin inhibits the reaction [the compound results in decreased phosphorylation of STK11 protein] (PMID 24465016)
- Clopidogrel inhibits the reaction [the compound results in increased expression of SUCLA2 mRNA] (PMID 19172522)
- [Drugs, Chinese Herbal co-treated with niuhuang] inhibits the reaction [the compound results in increased phosphorylation of SYK protein] (PMID 23256447)
- the compound results in increased activity of and results in increased phosphorylation of SYK protein (PMID 23735482)
- Quercetin inhibits the reaction [the compound results in increased activity of and results in increased phosphorylation of SYK protein] (PMID 23735482)
- resiniferatoxin inhibits the reaction [the compound results in increased expression of TAC1 protein] (PMID 17291600)
- TAC1 results in increased susceptibility to the compound (PMID 21294877)
- [Tetrachlorodibenzodioxin co-treated with the compound] results in increased methylation of TAF5L gene (PMID 21212295)
- (+)-JQ1 compound inhibits the reaction [the compound results in increased expression of TAGAP mRNA] (PMID 25890327)
- Xanthones inhibits the reaction [the compound results in increased phosphorylation of TAK1 protein] (PMID 21232528)
- [the compound co-treated with Simvastatin] results in increased expression of TANK mRNA (PMID 15665042)
- genipin inhibits the reaction [the compound results in increased expression of TAP2 mRNA] (PMID 22687549)
- bafilomycin A1 promotes the reaction [the compound results in increased phosphorylation of TBK1 protein] (PMID 25780039)
- the compound promotes the reaction [the compound results in increased phosphorylation of TBK1 protein] (PMID 25780039)
- N'-(3,4-dihydroxybenzylidene)-3-hydroxy-2-naphthahydrazide inhibits the reaction [the compound results in increased phosphorylation of TBK1 protein] (PMID 25780039)
- [Selenium deficiency co-treated with parthenolide co-treated with the compound] results in decreased expression of TBXAS1 mRNA (PMID 21669866)
- [Selenium deficiency co-treated with parthenolide co-treated with the compound] results in decreased expression of TBXAS1 protein (PMID 21669866)
- [Tetrachlorodibenzodioxin co-treated with the compound] results in decreased methylation of TCF4 gene (PMID 21212295)
- TEAD2 protein promotes the reaction [the compound results in increased expression of TNF protein] (PMID 21131441)
- TEAD2 protein results in increased susceptibility to the compound (PMID 21131441)
- [Tetrachlorodibenzodioxin co-treated with the compound] results in increased methylation of TEDDM1 gene (PMID 21212295)
- genipin inhibits the reaction [the compound results in decreased expression of TEK mRNA] (PMID 22687549)
- [the compound co-treated with Monocrotaline] results in increased expression of TF protein (PMID 21279329)
- [Monocrotaline co-treated with the compound] results in increased secretion of TF protein (PMID 21327618)
- Dextromethorphan inhibits the reaction [the compound results in increased secretion of TGFA] (PMID 15987631)
- Dizocilpine Maleate inhibits the reaction [the compound results in increased secretion of TGFA] (PMID 15987631)
- Clopidogrel inhibits the reaction [the compound results in increased expression of TGFB1 mRNA] (PMID 19172522)
- deoxynivalenol promotes the reaction [the compound results in increased expression of TGFB1 mRNA] (PMID 14644621)
- [Industrial Waste co-treated with the compound] results in increased expression of TGFB1 mRNA (PMID 32339640)
- [Inorganic Chemicals co-treated with the compound] results in increased expression of TGFB1 mRNA (PMID 32339640)
- [[the compound binds to and results in increased activity of TLR4 protein] which co-treated with Tetrachlorodibenzodioxin] results in increased expression of TGFB1 mRNA (PMID 21097750)
- [the compound co-treated with indole-3-carbinol] results in decreased expression of TGFB1 mRNA (PMID 21948866)
- the compound affects the susceptibility to [indirubin-3'-monoxime results in increased expression of TGFB2 protein] (PMID 21948866)
- the compound affects the susceptibility to [indole-3-carbinol results in increased expression of TGFB2 mRNA] (PMID 21948866)
- deoxynivalenol promotes the reaction [the compound results in increased expression of TGFB3 mRNA] (PMID 14644621)
- the compound affects the susceptibility to [indirubin-3'-monoxime results in increased expression of TGFB3 protein] (PMID 21948866)
- the compound affects the susceptibility to [indole-3-carbinol results in increased expression of TGFB3 mRNA] (PMID 21948866)
- [[the compound binds to and results in increased activity of TLR4 protein] which co-treated with Tetrachlorodibenzodioxin] results in increased expression of TGFB3 mRNA (PMID 21097750)
- [Tetrachlorodibenzodioxin co-treated with the compound] results in decreased methylation of TH gene (PMID 21212295)
- VCE-003 analog inhibits the reaction [the compound results in decreased expression of TH protein] (PMID 29338785)
- apigenin-6,8-di-C-glycopyranoside inhibits the reaction [the compound results in increased expression of TICAM1 protein] (PMID 31350693)
- cudratricusxanthone A inhibits the reaction [the compound results in increased expression of TICAM1 protein] (PMID 31350693)
- scolymoside inhibits the reaction [the compound results in increased expression of TICAM1 protein] (PMID 31350693)
- TICAM2 affects the reaction [the compound results in increased expression of TNF mRNA] (PMID 21494017)
- TICAM2 affects the reaction [the compound results in increased secretion of TNF protein] (PMID 21494017)
- terameprocol inhibits the reaction [the compound results in increased expression of TIMP1 protein] (PMID 19133137)
- methyldithiocarbamate inhibits the reaction [the compound results in increased expression of TIRAP mRNA] (PMID 24056979)
- aflatoxin B2 inhibits the reaction [the compound results in increased expression of TLR2 protein] (PMID 22445859)
- aflatoxin G1 inhibits the reaction [the compound results in increased expression of TLR2 protein] (PMID 22445859)
- [the compound co-treated with Ozone] results in increased expression of TLR2 mRNA (PMID 16864405)
- Polysaccharides inhibits the reaction [the compound results in increased expression of TLR2 mRNA] (PMID 21875662)
- SB 203580 inhibits the reaction [the compound results in increased expression of TLR2 mRNA] (PMID 12888452)
- SN50 peptide inhibits the reaction [the compound results in increased expression of TLR2 mRNA] (PMID 12888452)
- Sulfasalazine inhibits the reaction [the compound results in increased expression of TLR2 mRNA] (PMID 12888452)
- timosaponin B-II inhibits the reaction [the compound results in increased expression of TLR2 protein] (PMID 26540118)
- TLR2 affects the reaction [the compound results in increased expression of TNF mRNA] (PMID 22905218)
- TLR2 protein affects the susceptibility to the compound (PMID 15593098)
- 3,4-dihydroxybenzohydroxamic acid affects the reaction [the compound results in increased expression of TLR3 mRNA] (PMID 25843059)
- methyldithiocarbamate inhibits the reaction [the compound results in increased expression of TLR3 mRNA] (PMID 24056979)
- [2,4,5,2',4',5'-hexachlorobiphenyl co-treated with PCB 180 co-treated with 2,4,5,2',5'-pentachlorobiphenyl] inhibits the reaction [the compound results in increased expression of TLR4 mRNA] (PMID 26141388)
- [2,4,5,2',4',5'-hexachlorobiphenyl co-treated with PCB 180] inhibits the reaction [the compound results in increased expression of TLR4 mRNA] (PMID 26141388)
- [2,4,5,2',5'-pentachlorobiphenyl co-treated with PCB 180] inhibits the reaction [the compound results in increased expression of TLR4 mRNA] (PMID 26141388)
- 2,4,5,2',5'-pentachlorobiphenyl inhibits the reaction [the compound results in increased expression of TLR4 mRNA] (PMID 26141388)
- 2-(4-morpholinyl)-8-phenyl-4H-1-benzopyran-4-one inhibits the reaction [cobaltiprotoporphyrin inhibits the reaction [the compound results in increased expression of TLR4 protein]] (PMID 25171655)
- 3,4-dihydroxybenzohydroxamic acid inhibits the reaction [the compound results in increased expression of TLR4 mRNA] (PMID 25843059)
- 4-hydroxy-2-nonenal inhibits the reaction [the compound promotes the reaction [TLR4 protein binds to TLR4 protein]] (PMID 19627980)
- 4-hydroxy-2-nonenal inhibits the reaction [the compound results in increased activity of TLR4 protein] (PMID 19627980)
- 4-hydroxy-3-(4-(2-hydroxyphenyl)phenyl)-6-oxo-7H-thieno(2,3-b)pyridine-5-carbonitrile inhibits the reaction [the compound results in increased expression of TLR4 mRNA] (PMID 28096963)
- Acetylcysteine inhibits the reaction [4-hydroxy-2-nonenal inhibits the reaction [the compound promotes the reaction [TLR4 protein binds to TLR4 protein]]] (PMID 19627980)
- Acetylcysteine inhibits the reaction [4-hydroxy-2-nonenal inhibits the reaction [the compound results in increased activity of TLR4 protein]] (PMID 19627980)
- alisol B 23-acetate inhibits the reaction [the compound results in increased expression of TLR4 protein] (PMID 31707400)
- alternaramide inhibits the reaction [the compound results in increased expression of TLR4 mRNA] (PMID 26620692)
- alternaramide inhibits the reaction [the compound results in increased expression of TLR4 protein] (PMID 26620692)
- apigenin-6,8-di-C-glycopyranoside inhibits the reaction [the compound results in increased expression of TLR4 protein] (PMID 31350693)
- Berberine inhibits the reaction [the compound results in increased expression of TLR4 mRNA] (PMID 21963898)
- Carticaine inhibits the reaction [the compound results in increased expression of TLR4 protein] (PMID 32687258)
- chaetoglobosins inhibits the reaction [the compound results in increased expression of TLR4 mRNA] (PMID 33285210)
- cinnamaldehyde inhibits the reaction [the compound promotes the reaction [TLR4 protein binds to TLR4 protein]] (PMID 17920563)
- cinnamaldehyde inhibits the reaction [the compound results in increased expression of TLR4 mRNA] (PMID 18306459)
- [Cisplatin co-treated with the compound] results in increased expression of TLR4 protein (PMID 21148032)
- [Cisplatin promotes the reaction [the compound binds to TLR4 protein]] which results in increased expression of TNF protein (PMID 21148032)
- coagulin-L inhibits the reaction [the compound results in increased expression of TLR4 protein] (PMID 27568862)
- cobaltiprotoporphyrin inhibits the reaction [the compound results in increased expression of TLR4 protein] (PMID 25171655)
- cordycepin inhibits the reaction [the compound results in increased expression of TLR4 protein] (PMID 25342887)
- CRT 0066101 inhibits the reaction [the compound results in increased expression of TLR4 protein] (PMID 37182445)
- cudratricusxanthone A inhibits the reaction [the compound results in increased expression of TLR4 protein] (PMID 31350693)
- Curcumin inhibits the reaction [the compound promotes the reaction [TLR4 protein binds to TLR4 protein]] (PMID 16678799)
- Dexamethasone inhibits the reaction [the compound results in increased expression of TLR4 mRNA] (PMID 38901789)
- Dexamethasone inhibits the reaction [the compound results in increased expression of TLR4 protein] (PMID 27568862, 30145653, 32687258)
- Dexmedetomidine inhibits the reaction [the compound results in increased expression of TLR4 mRNA] (PMID 38901789)
- Dexmedetomidine inhibits the reaction [the compound results in increased expression of TLR4 protein] (PMID 38901789)
- diallyl trisulfide inhibits the reaction [the compound results in increased expression of TLR4 protein] (PMID 25500681)
- Dithiothreitol inhibits the reaction [4-hydroxy-2-nonenal inhibits the reaction [the compound promotes the reaction [TLR4 protein binds to TLR4 protein]]] (PMID 19627980)
- Dithiothreitol inhibits the reaction [4-hydroxy-2-nonenal inhibits the reaction [the compound results in increased activity of TLR4 protein]] (PMID 19627980)
- dorsomorphin inhibits the reaction [4-hydroxy-3-(4-(2-hydroxyphenyl)phenyl)-6-oxo-7H-thieno(2,3-b)pyridine-5-carbonitrile inhibits the reaction [the compound results in increased expression of TLR4 mRNA]] (PMID 28096963)
- [ethion co-treated with the compound] results in increased expression of TLR4 mRNA (PMID 30225615)
- [ethion co-treated with the compound] results in increased expression of TLR4 protein (PMID 30225615)
- Fast Green FCF inhibits the reaction [the compound results in increased expression of TLR4 mRNA] (PMID 31139084)
- Fast Green FCF inhibits the reaction [the compound results in increased expression of TLR4 protein] (PMID 31139084)
- ferulic acid inhibits the reaction [the compound results in increased expression of TLR4 protein] (PMID 33140555)
- formononetin inhibits the reaction [the compound results in increased expression of TLR4 protein] (PMID 37269934)
- ginsenoside Re inhibits the reaction [the compound binds to TLR4 protein] (PMID 22849695)
- glutamyl-(2-(((3,4-dihydro-2,5,7,8-tetramethyl-2-(4,8,12-trimethyltridecyl)-2H-1-benzopyran-6-yl)oxy)carbonyl)-3-((2-(1H-indol-3-yl)ethyl)amino)-3-oxopropyl)-cysteinyl-glycine sodium salt inhibits the reaction [the compound results in increased localization of TLR4 protein] (PMID 21276822)
- goniothalamin inhibits the reaction [the compound results in increased expression of TLR4 protein] (PMID 37477137)
- helenalin inhibits the reaction [the compound promotes the reaction [TLR4 protein binds to TLR4 protein]] (PMID 16678799)
- hydroquinone inhibits the reaction [the compound results in increased expression of TLR4 protein] (PMID 20054000)
- kukoamine B inhibits the reaction [the compound results in increased expression of TLR4 mRNA] (PMID 21108626)
- the compound binds to and results in increased activity of TLR4 protein (PMID 20861358)
- [the compound binds to and results in increased activity of TLR4 protein] which results in increased secretion of TNF protein (PMID 21097750)
- [the compound co-treated with Galactosamine] results in increased expression of TLR4 protein (PMID 32453893)
- [the compound co-treated with Hexachlorocyclohexane] results in increased expression of TLR4 protein (PMID 28177269)
- [the compound co-treated with Ozone] results in increased expression of TLR4 mRNA (PMID 16864405)
- the compound inhibits the reaction [Dextran Sulfate results in increased expression of TLR4 protein] (PMID 21359540)
- the compound promotes the reaction [TLR4 protein binds to TLR4 protein] (PMID 16678799, 17920563, 19627980)
- the compound promotes the reaction [TLR4 protein results in decreased degradation of ZFP36 protein] (PMID 21291324)
- morroniside inhibits the reaction [the compound binds to TLR4 protein] (PMID 34029560)
- morroniside inhibits the reaction [the compound results in increased expression of TLR4 protein] (PMID 34029560)
- nuciferine inhibits the reaction [the compound results in increased expression of TLR4 protein] (PMID 29311940, 30145653)
- PCB 180 inhibits the reaction [the compound results in increased expression of TLR4 mRNA] (PMID 26141388)
- Propofol inhibits the reaction [the compound results in increased expression of TLR4 mRNA] (PMID 19433076)
- Propofol inhibits the reaction [the compound results in increased expression of TLR4 protein] (PMID 19433076)
- protocatechuic acid inhibits the reaction [the compound results in increased expression of TLR4 protein] (PMID 36807594)
- Resveratrol inhibits the reaction [the compound promotes the reaction [TLR4 protein binds to TLR4 protein]] (PMID 22118570)
- S-allylcysteine inhibits the reaction [[the compound co-treated with Galactosamine] results in increased expression of TLR4 protein] (PMID 32453893)
- salvianolic acid A inhibits the reaction [the compound results in increased expression of TLR4 protein] (PMID 31654708)
- scolymoside inhibits the reaction [the compound results in increased expression of TLR4 protein] (PMID 31350693)
- Tetrachlorodibenzodioxin inhibits the reaction [[the compound binds to and results in increased activity of TLR4 protein] which results in increased secretion of TNF protein] (PMID 21097750)
- timosaponin B-II inhibits the reaction [the compound results in increased expression of TLR4 protein] (PMID 26540118)
- TLR4 affects the reaction [the compound results in increased expression of TNF mRNA] (PMID 22905218)
- TLR4 gene mutant form inhibits the reaction [the compound results in increased expression of TNF mRNA] (PMID 22687552)
- TLR4 protein affects the reaction [the compound results in decreased expression of TNFRSF1B protein] (PMID 37177863)
- TLR4 protein affects the reaction [the compound results in increased expression of TNF mRNA] (PMID 11123339)
- TLR4 protein affects the reaction [the compound results in increased expression of TNF protein] (PMID 31442584)
- TLR4 protein affects the reaction [the compound results in increased expression of TNFRSF1A protein] (PMID 37177863)
- TLR4 protein affects the reaction [the compound results in increased expression of TNFSF11 protein] (PMID 37177863)
- TLR4 protein affects the reaction [the compound results in increased secretion of TNF protein] (PMID 31654708)
- TLR4 protein affects the reaction [Propofol inhibits the reaction [the compound results in increased expression of TNF protein]] (PMID 19433076)
- TLR4 protein affects the reaction [TNFRSF1A protein affects the reaction [the compound results in decreased expression of TNFRSF1B protein]] (PMID 37177863)
- TLR4 protein affects the reaction [TNFRSF1A protein affects the reaction [the compound results in increased expression of TNFSF11 protein]] (PMID 37177863)
- TLR4 protein affects the susceptibility to the compound (PMID 11581577)
- TLR4 protein promotes the reaction [[Cisplatin co-treated with the compound] results in increased expression of TNF protein] (PMID 21148032)
- TLR4 protein results in increased susceptibility to the compound (PMID 23000425)
- TLR4 results in decreased susceptibility to the compound analog (PMID 22039958)
- TNFRSF1A protein affects the reaction [the compound results in increased expression of TLR4 protein] (PMID 37177863)
- TNFRSF1A protein affects the reaction [TLR4 protein affects the reaction [the compound results in decreased expression of TNFRSF1B protein]] (PMID 37177863)
- TNFRSF1A protein affects the reaction [TLR4 protein affects the reaction [the compound results in increased expression of TNFSF11 protein]] (PMID 37177863)
- torularhodin inhibits the reaction [the compound results in increased expression of TLR4 mRNA] (PMID 36771110)
- [ethion co-treated with the compound] results in increased expression of TLR9 mRNA (PMID 30225615)
- [ethion co-treated with the compound] results in increased expression of TLR9 protein (PMID 30225615)
- kukoamine B inhibits the reaction [the compound results in increased expression of TLR9 mRNA] (PMID 21108626)
- Clopidogrel inhibits the reaction [the compound results in increased expression of TMEM69 mRNA] (PMID 19172522)
- 1-(3,4-dihydroxyphenyl)-3-(2-methoxyphenyl)prop-2-en-1-one inhibits the reaction [the compound results in increased expression of TNF protein] (PMID 28063877)
- 1,3-dimethylthiourea inhibits the reaction [the compound results in increased expression of TNF protein] (PMID 15795323)
- 1,4-naphthoquinone inhibits the reaction [the compound results in increased expression of TNF protein] (PMID 21235518)
- 1-(6-((3-methoxyestra-1,3,5(10)-trien-17-yl)amino)hexyl)-1H-pyrrole-2,5-dione inhibits the reaction [ginsenoside Rg1 inhibits the reaction [the compound results in increased expression of TNF]] (PMID 22214447)
- 17-hydroxy-4,7,10,13,15,19-docosahexaenoic acid inhibits the reaction [the compound results in increased secretion of TNF protein] (PMID 21724996)
- 17-hydroxyjolkinolide B inhibits the reaction [the compound results in increased expression of TNF mRNA] (PMID 22080918)
- 1-dodecylsulfonyl-5N,6O-oxomethylidenenojirimycin inhibits the reaction [the compound results in increased expression of TNF mRNA] (PMID 29191728)
- 2-(2-(4-heptylphenyl)ethyl)-6-hydroxy-benzoic acid inhibits the reaction [the compound results in increased expression of TNF mRNA] (PMID 28323055)
- 2-(2-amino-3-methoxyphenyl)-4H-1-benzopyran-4-one inhibits the reaction [deoxynivalenol promotes the reaction [the compound results in increased expression of TNF mRNA]] (PMID 14644621)
- 2-(2-amino-3-methoxyphenyl)-4H-1-benzopyran-4-one inhibits the reaction [deoxynivalenol promotes the reaction [the compound results in increased secretion of TNF protein]] (PMID 14644621)
- 2-(2-amino-3-methoxyphenyl)-4H-1-benzopyran-4-one inhibits the reaction [the compound results in increased expression of TNF mRNA] (PMID 20712904, 22974838, 23268108)
- 2-(2-amino-3-methoxyphenyl)-4H-1-benzopyran-4-one inhibits the reaction [the compound results in increased expression of TNF protein] (PMID 15795323)
- 2-(2-amino-3-methoxyphenyl)-4H-1-benzopyran-4-one inhibits the reaction [the compound results in increased secretion of TNF protein] (PMID 14644621)
- 2-(2-amino-3-methoxyphenyl)-4H-1-benzopyran-4-one promotes the reaction [the compound results in increased expression of TNF mRNA] (PMID 14644621)
- 2-(3-benzoyl)-4-hydroxy-1,1-dioxo-2H-1,2-benzothiazine-2-yl-1-phenylethanone inhibits the reaction [the compound results in increased expression of TNF mRNA] (PMID 27523796)
- 2,3-bis(4-hydroxyphenyl)-propionitrile inhibits the reaction [the compound results in increased expression of TNF protein] (PMID 30017638)
- [2,4,5,2',4',5'-hexachlorobiphenyl co-treated with PCB 180 co-treated with 2,4,5,2',5'-pentachlorobiphenyl] inhibits the reaction [the compound results in increased expression of TNF mRNA] (PMID 26141388)
- [2,4,5,2',4',5'-hexachlorobiphenyl co-treated with PCB 180 co-treated with 2,4,5,2',5'-pentachlorobiphenyl] inhibits the reaction [the compound results in increased secretion of TNF protein] (PMID 26141388)
- [2,4,5,2',4',5'-hexachlorobiphenyl co-treated with PCB 180] inhibits the reaction [the compound results in increased expression of TNF mRNA] (PMID 26141388)
- [2,4,5,2',4',5'-hexachlorobiphenyl co-treated with PCB 180] inhibits the reaction [the compound results in increased secretion of TNF protein] (PMID 26141388)
- 2,4,5,2',4',5'-hexachlorobiphenyl inhibits the reaction [the compound results in increased expression of and results in increased secretion of TNF protein] (PMID 26141388)
- [2,4,5,2',5'-pentachlorobiphenyl co-treated with 2,4,5,2',4',5'-hexachlorobiphenyl] inhibits the reaction [the compound results in increased expression of TNF mRNA] (PMID 26141388)
- [2,4,5,2',5'-pentachlorobiphenyl co-treated with 2,4,5,2',4',5'-hexachlorobiphenyl] inhibits the reaction [the compound results in increased secretion of TNF protein] (PMID 26141388)
- [2,4,5,2',5'-pentachlorobiphenyl co-treated with PCB 180] inhibits the reaction [the compound results in increased expression of TNF mRNA] (PMID 26141388)
- [2,4,5,2',5'-pentachlorobiphenyl co-treated with PCB 180] inhibits the reaction [the compound results in increased secretion of TNF protein] (PMID 26141388)
- 2-(4-morpholinyl)-8-phenyl-4H-1-benzopyran-4-one inhibits the reaction [cobaltiprotoporphyrin inhibits the reaction [the compound results in increased expression of TNF mRNA]] (PMID 25171655)
- 2-(4-morpholinyl)-8-phenyl-4H-1-benzopyran-4-one inhibits the reaction [the compound results in increased expression of TNF protein] (PMID 17464197)
- 2-chloro-4'-methoxychalcone inhibits the reaction [the compound results in increased expression of TNF mRNA] (PMID 21988173)
- 2-chloro-4'-methoxychalcone inhibits the reaction [the compound results in increased secretion of TNF protein] (PMID 21988173)
- 2'-hydroxyflavanone inhibits the reaction [the compound results in increased secretion of TNF protein] (PMID 32800949)
- 3-(3-pyridinyl)-1-(4-pyridinyl)-2-propen-1-one inhibits the reaction [the compound results in increased secretion of TNF protein] (PMID 30776389)
- 3-(4-chlorophenylselanyl)-1-methyl-1H-indole inhibits the reaction [the compound results in increased expression of TNF mRNA] (PMID 33038329)
- 3,4-dihydroxybenzohydroxamic acid inhibits the reaction [the compound results in increased expression of TNF mRNA] (PMID 25843059)
- 3-(4-methylphenylsulfonyl)-2-propenenitrile inhibits the reaction [the compound results in increased expression of TNF protein] (PMID 24244327, 33109608)
- 3,5-dihydroxy-4-methoxybenzyl alcohol inhibits the reaction [the compound results in increased expression of TNF protein] (PMID 38228243)
- 3-methyladenine inhibits the reaction [anemoside B4 inhibits the reaction [the compound results in increased expression of TNF protein]] (PMID 34051206)
- 3-methylcatechol inhibits the reaction [the compound results in increased expression of TNF mRNA] (PMID 18499097)
- 3-methylcatechol inhibits the reaction [the compound results in increased expression of TNF protein] (PMID 18499097)
- 3-methylquercetin inhibits the reaction [the compound results in increased expression of and results in increased secretion of TNF protein] (PMID 23774260)
- 3-methylquercetin inhibits the reaction [the compound results in increased expression of TNF mRNA] (PMID 20579867, 23774260)
- 3-methylquercetin inhibits the reaction [the compound results in increased secretion of TNF protein] (PMID 20579867)
- 3-O-beta-D-glucopyranosyl-spinasterol inhibits the reaction [the compound results in increased expression of and results in increased secretion of TNF protein] (PMID 22595195)
- 3-O-beta-D-glucopyranosyl-spinasterol inhibits the reaction [the compound results in increased expression of TNF mRNA] (PMID 22595195)
- 4-(4-fluorophenyl)sulfonyl-5-methylthio-2-phenyloxazole analog inhibits the reaction [the compound results in increased expression of TNF mRNA] (PMID 29650965)
- 4-(4-fluorophenyl)sulfonyl-5-methylthio-2-phenyloxazole inhibits the reaction [the compound results in increased expression of TNF mRNA] (PMID 29650965)
- 4-cyclohexylmethoxy-5-nitrosopyrimidine-2,6-diamine inhibits the reaction [trovafloxacin promotes the reaction [the compound results in increased expression of TNF protein]] (PMID 24817034)
- 4-hydroxy-2-nonenal inhibits the reaction [the compound results in increased expression of TNF mRNA] (PMID 19627980)
- 4-hydroxy-2-nonenal inhibits the reaction [the compound results in increased expression of TNF protein] (PMID 19627980)
- [4-hydroxy-3-(4-(2-hydroxyphenyl)phenyl)-6-oxo-7H-thieno(2,3-b)pyridine-5-carbonitrile co-treated with the compound] results in increased expression of TNF protein (PMID 28096963)
- 4-hydroxyisoleucine inhibits the reaction [the compound results in increased secretion of TNF protein] (PMID 33298044)
- 4-methylbenzaldehyde analog inhibits the reaction [the compound results in increased expression of TNF mRNA] (PMID 27569861)
- 4-methylbenzaldehyde analog inhibits the reaction [the compound results in increased expression of TNF protein] (PMID 27569861)
- 4-methylcatechol inhibits the reaction [the compound results in increased expression of TNF mRNA] (PMID 18499097)
- 4-methylcatechol inhibits the reaction [the compound results in increased expression of TNF protein] (PMID 18499097)
- 4-phenylbutyric acid inhibits the reaction [the compound results in increased expression of TNF protein] (PMID 28245985)
- 5,7-dihydroxy-6-methoxy-2-phenylchromen-4-one analog inhibits the reaction [the compound results in increased expression of TNF mRNA] (PMID 22101131)
- 5,7-dihydroxy-6-methoxy-2-phenylchromen-4-one analog inhibits the reaction [the compound results in increased secretion of TNF protein] (PMID 22101131)
- 5-aminoisoquinolinone inhibits the reaction [the compound results in increased secretion of TNF protein] (PMID 27984176)
- 6-chloro-2,3,4,9-tetrahydro-1H-carbazole-1-carboxamide inhibits the reaction [catalpol inhibits the reaction [the compound results in increased expression of TNF protein]] (PMID 37436358)
- 6-hydroxy-5-((p- sulfophenyl)azo)-2-naphthalenesulfonic acid disodium salt inhibits the reaction [the compound results in increased secretion of TNF protein] (PMID 23287708)
- 7,14-dihydroxydocosa-4,8,10,12,16,19-hexaenoic acid inhibits the reaction [the compound results in increased expression of TNF protein] (PMID 24038091)
- 8-oxoberberine inhibits the reaction [[the compound co-treated with Galactosamine] results in increased expression of TNF mRNA] (PMID 35691465)

Compound: Lipopolysaccharides (MeSH D008070)
